ASIC3 (Homo sapiens): relations recorded in Comparative Toxicogenomics Database

ASIC3 is affected by 17beta-estradiol [PMID 31614463]; Arsenic [PMID 21291286]; acrylamide [PMID 32763439]; aristolochic acid A [PMID 33212167]; benzo[a]pyrene [PMID 27901495]; butanal [PMID 26079696]; cisplatin [PMID 27392435]; gold molecular entity [PMID 34973136]; silicon dioxide [PMID 25895662]; sunitinib [PMID 31533062]; tetramethylpyrazine [PMID 15520497]; valproic acid [PMID 29154799].